Organism: Homo sapiens
Category: Metabolite Pathway / Drug Action

Reactions and transport:
1. Coagulation factor V (F5) => Coagulation factor V (F5) (the change is not specified); catalysed by Prothrombin (F2); EC 3.4.21.5; in Extracellular Space
2. Coagulation factor VIII (F8) => Coagulation factor VIII (F8) (the change is not specified); catalysed by Prothrombin (F2); EC 3.4.21.5; in Extracellular Space
3. Coagulation factor X (F10) => Coagulation factor X (F10) (the change is not specified); catalysed by Tenase complex (F8, F9), Tissue factor:Coagulation factor VIIa (F7, F3); EC 3.4.21.22; in Extracellular Space
4. Prothrombin (F2) => Prothrombin (F2) (the change is not specified); in Extracellular Space
5. Coagulation factor XI (F11) => Coagulation factor XI (F11) (the change is not specified); catalysed by Coagulation factor XII (F12); EC 3.4.21.38
6. Coagulation factor IX (F9) => Coagulation factor IX (F9) (the change is not specified); catalysed by Coagulation factor XI (F11); EC 3.4.21.27; in Extracellular Space
7. Plasminogen (PLG) => Plasminogen (PLG) (the change is not specified); catalysed by Tissue-type plasminogen activator (PLAT); EC 3.4.21.68; in Extracellular Space
8. Fibrinogen (FGA, FGB, FGG) => Fibrin (loose) (FGA, FGB, FGG); catalysed by Prothrombin (F2); EC 3.4.21.5; in Extracellular Space
9. Fibrin (loose) (FGA, FGB, FGG) => Fibrin (mesh) (FGA, FGB, FGG); catalysed by Coagulation factor XIIIa (F13B, F13A1); EC 2.3.2.13; in Extracellular Space
10. Fibrin (mesh) (FGA, FGB, FGG) => Fibrin degradation products (FGA, FGB, FGG); catalysed by Plasminogen (PLG); EC 3.4.21.7; in Extracellular Space
11. Precursors of Prothrombin and coagulation factors VII, IX, ad X (F2) => Prothrombin and coagulation factors VII, IX and X (F2); catalysed by Vitamin K-dependent gamma-carboxylase (GGCX); EC 4.1.1.90; in Extracellular Space
12. Transport: Prothrombin and coagulation factors VII, IX and X (F2) => Prothrombin and coagulation factors VII, IX and X (F2)
13. Vitamin K1 2,3-epoxide => Reduced Vitamin K (phylloquinone); catalysed by Vitamin K epoxide reductase complex subunit 1 (VKORC1); EC 1.1.4.1
14. Reduced Vitamin K (phylloquinone) => Vitamin K1 2,3-epoxide; catalysed by Vitamin K-dependent gamma-carboxylase (GGCX); EC 4.1.1.90

Regulation:
Activation (+): Collagen alpha-1(I) chain (COL1A1) [Extracellular Space]; Coagulation factor XII (F12) [Extracellular Space]; XII activated to XIIa by Collagen
Activation (+): Coagulation factor XII (F12) [Extracellular Space]; XII activated to XIIa by Plasma kallikrein; Plasma kallikrein (KLKB1) [Extracellular Space]
Activation (+): Coagulation factor XII (F12) [Extracellular Space]; Plasma prekallikrein activated to Plasma kallikrein by XIIa; Plasma kallikrein (KLKB1) [Extracellular Space]; Plasma kallikrein (KLKB1)
Inhibition (-): Tranexamic Acid [Extracellular Space]; Tranexamic Acid inhibition of Plasminogen; Plasminogen (PLG) [Extracellular Space]
Activation (+): Coagulation factor XIII B chain (F13B); Coagulation factor XIIIa (F13B, F13A1); Coagulation factor XIII A chain (F13A1); Coagulation factor XIII A and B activate to Coagulation factor XIIIa
Activation (+): Tissue factor:Coagulation factor VIIa (F7, F3); Coagulation factor VII (F7); Tissue factor (F3); Activate Coagulatin factor VII to VIIa by binding to Tissue Factor

Linked pathways:
Tranexamic Acid inhibition of Plasminogen; XII activated to XIIa by Collagen; XII activated to XIIa by Plasma kallikrein; Plasma prekallikrein activated to Plasma kallikrein by XIIa; Activate Coagulatin factor VII to VIIa by binding to Tissue Factor; Coagulation factor XIII A and B activate to Coagulation factor XIIIa

Proteins:
Coagulation factor V (F5, P12259); Fibrinogen gamma chain (FGG, P02679); Coagulation factor VIII (F8, P00451); Coagulation factor IX (F9, P00740); Tissue factor (F3, P13726); Collagen alpha-1(I) chain (COL1A1, P02452); Plasminogen (PLG, P00747); Coagulation factor X (F10, P00742); Vitamin K epoxide reductase complex subunit 1 (VKORC1, Q9BQB6); Coagulation factor VII (F7, P08709); Coagulation factor XII (F12, P00748); Coagulation factor XIII A chain (F13A1, P00488); Precursors of Prothrombin and coagulation factors VII, IX, ad X (F2, P00734); Prothrombin and coagulation factors VII, IX and X (F2, P00734); Coagulation factor XI (F11, P03951); Prothrombin (F2, P00734); Plasma kallikrein (KLKB1, P03952); Tissue-type plasminogen activator (PLAT, P00750); Coagulation factor XIII B chain (F13B, P05160); Fibrinogen alpha chain (FGA, P02671); Fibrinogen beta chain (FGB, P02675); Vitamin K-dependent gamma-carboxylase (GGCX, P38435)

Metabolites:
Reduced Vitamin K (phylloquinone); Tranexamic Acid; Vitamin K1 2,3-epoxide

Description:
Tranexamic acid is a synthetic version of an amino acid found in the body called lysine that plays a role in antifibrinolytic processes. It is used to stop bleeding and hemorrhaging in patients. Tranexamic acid works by inhibiting the activation of plasminogen, which reduces the amount of plasmin that can be produced, thereby slowing the amount of clot degradation that can occur. Tranexamic acid inhibits plasminogen. Then zooming in even further to the endoplasmic reticulum within the liver, vitamin K1 2,3-epoxide uses vitamin K epoxide reductase complex subunit 1 to become reduced vitamin K (phylloquinone), and then back to vitamin K1 2,3-epoxide continually through vitamin K-dependent gamma-carboxylase. This enzyme also catalyzes precursors of prothrombin and coagulation factors VII, IX and X to prothrombin, and coagulation factors VII, IX and X. From there, these precursors and factors leave the liver cell and enter into the blood capillary bed. Once there, prothrombin is catalyzed into the protein complex prothrombinase complex which is made up of coagulation factor Xa/coagulation factor Va (platelet factor 3). These factors are joined by coagulation factor V. Through the two factors coagulation factor Xa and coagulation factor Va, thrombin is produced, which then uses fibrinogen alpha, beta, and gamma chains to create fibrin (loose). This is then turned into coagulation factor XIIIa, which is activated through coagulation factor XIII A and B chains. From here, fibrin (mesh) is produced which interacts with endothelial cells to cause coagulation. Plasmin is then created from fibrin (mesh), then joined by tissue-type plasminogen activator through plasminogen, at which point tranexamic acid inhibits plasminogen which does not allow fibrin degradation products to be created as a result. These are enzymes that stay in your blood after your body has dissolved a blood clot. Coming back to the factors transported from the liver, coagulation factor X is catalyzed into a group of enzymes called the tenase complex: coagulation factor IX and coagulation factor VIIIa (platelet factor 3). This protein complex is also contributed to by coagulation factor VIII, which through prothrombin is catalyzed into coagulation factor VIIIa. From there, this protein complex is catalyzed into prothrombinase complex, the group of proteins mentioned above, contributing to the above process ending in fibrin degradation products. Another enzyme transported from the liver is coagulation factor IX which becomes coagulation factor IXa, part of the tense complex, through coagulation factor XIa. Coagulation factor XIa is produced through coagulation factor XIIa which converts coagulation XI to become coagulation factor XIa. Coagulation factor XIIa is introduced through chain of activation starting in the endothelial cell with collagen alpha-1 (I) chain, which paired with coagulation factor XII activates coagulation factor XIIa. It is also activated through plasma prekallikrein and coagulation factor XIIa which activate plasma kallikrein, which then pairs with coagulation factor XII simultaneously with the previous collagen chain pairing to activate coagulation XIIa. Lastly, the previously transported coagulation factor VII and tissue factor coming from a vascular injury work together to activate tissue factor: coagulation factor VIIa. This enzyme helps coagulation factor X catalyze into coagulation factor Xa, to contribute to the prothrombinase complex and complete the pathway.

References:
PMID 18520712, PMID 12173205, PMID 2318848, PMID 3030813, PMID 14574404

Pathway: Tranexamic Acid Action Pathway (SMP0000287, PW000309)